Relations of Homo sapiens SMAD3-DT in Comparative Toxicogenomics Database, through Pathway Commons

SMAD3-DT is affected by perfluorooctane-1-sulfonic acid [PMID 36864359].